Cds1 (MGI:MGI:1921846)
Organism: Mus musculus
Type: Gene Ontology causal activity model

Annotated activities:
- Cds1 acts causally upstream of or within CDP-diacylglycerol biosynthetic process [GO_REF:0000008]
- Cds1 has phosphatidate cytidylyltransferase activity [GO_REF:0000008]
Other statements:
- Cds1 (located in endoplasmic reticulum) [PMID 16023307]